MNXR115194: ATP:phosphorylase-b phosphotransferase

Reaction: 2 ATP (MNXM3) + Phosphorylase b (MNXM4083) = 2 ADP (MNXM40333) + Phosphorylase a (MNXM5276)
Not balanced or not checked.
Compounds:
- ATP (MNXM3; chebi:30616), C10H12N5O13P3, charge -4, SMILES NC1=NC=NC2=C1N=CN2[C@@H]1O[C@H](COP(=O)([O-])OP(=O)([O-])OP(=O)([O-])[O-])[C@@H](O)[C@H]1O
- Phosphorylase b (MNXM4083; keggC:C02308)
- ADP (MNXM40333; chebi:456216), C10H12N5O10P2, charge -3, SMILES NC1=NC=NC2=C1N=CN2[C@@H]1O[C@H](COP(=O)([O-])OP(=O)([O-])[O-])[C@@H](O)[C@H]1O
- Phosphorylase a (MNXM5276; keggC:C02307)
EC numbers: 2.7.11.19 (phosphorylase kinase)

The same reaction in each source database:
- MetaCyc 2.7.11.19-RXN: a phosphorylase b + 2 ATP = a phosphorylase a + 2 ADP
- ModelSEED rxn05769 (ATP:phosphorylase-b phosphotransferase): 2 ATP + Phosphorylase b = 2 ADP + Phosphorylase a
- ModelSEED rxn17686 (phosphorylase b kinase; 2.7.11.19-RXN.c; ATP:phosphorylase-b phosphotransferase; PHK; STK17; dephosphophosphorylase kinase; glycogen phosphorylase kinase; phosphorylase B kinase; phosphorylase kinase; phosphorylase kinase (phosphorylating)): 2 ATP + Phosphorylase-b = 2 ADP + Phosphorylase-a
